Organism: Paenibacillus amylolyticus

Member: Pectate lyase A, gene pelA, UniProt D3JTC1, EC 4.2.2.2, 4.2.2.10
  Eliminative cleavage of (1->4)-alpha-D-galacturonan to give oligosaccharides with 4-deoxy-alpha-D-galact-4-enuronosyl groups at their non-reducing ends. PMID:20622125
  Eliminative cleavage of (1->4)-alpha-D-galacturonan methyl ester to give oligosaccharides with 4-deoxy-6-O-methyl-alpha-D-galact-4-enuronosyl groups at their non-reducing ends. PMID:20622125
  Cofactors: Ca(2+)
  Location: Secreted
  Evidence for the pathway: experimental (PMID:20622125)
Member: Pectate lyase B, gene pelB, UniProt D3JTC2, EC 4.2.2.2, 4.2.2.10
  Eliminative cleavage of (1->4)-alpha-D-galacturonan to give oligosaccharides with 4-deoxy-alpha-D-galact-4-enuronosyl groups at their non-reducing ends. PMID:20622125
  Eliminative cleavage of (1->4)-alpha-D-galacturonan methyl ester to give oligosaccharides with 4-deoxy-6-O-methyl-alpha-D-galact-4-enuronosyl groups at their non-reducing ends. PMID:20622125
  Cofactors: Ca(2+)
  Location: Secreted
  Evidence for the pathway: experimental (PMID:20622125)

Pathway: pectin degradation (glycan metabolism) in Paenibacillus amylolyticus.
